hsp90ab1 (ZFIN:ZDB-GENE-990415-95)
GO-CAM causal activity model. Organism: Danio rerio.

Annotated activities:
- hsp90ab1 acts causally upstream of or within leukocyte migration [mutant phenotype: PMID 25810397]
- hsp90ab1 acts causally upstream of or within blood vessel development [mutant phenotype: PMID 23139789]
- hsp90ab1 has protein binding [physical interaction: PMID 17586488]